Pathway figure: GDC-0879, a BRAFV600E inhibitor, protects kidney podocytes from death
Paper: GDC-0879, a BRAFV600E inhibitor, protects kidney podocytes from death. Jonas Sieber, et al. Cell Chem Biol. ;25(2):175-184.e4. PMC5819995, F5

Caption: A variety of agents (palmitic acid, tunicamycin, brefeldin A, adriamycin, staurosporine and thapsigargin) promote podocyte injury. This results in a reduction in MEK/ERK signaling, which leads to cell death. GDC-0879 promotes activation of MAPK signaling to rescue podocytes. In a parallel pathway, podocyte injury results in a compensatory induction of protein biosynthesis. Forskolin confers a protective advantage by attenuating protein biosynthesis.
